Glycine biosynthesis in Mesoplasma florum (strain ATCC 33453 / NBRC 100688 / NCTC 11704 / L1) (Acholeplasma florum)

Class: Amino-acid biosynthesis

Sub-pathway: glycine from L-serine
Step 1 of 1: Serine hydroxymethyltransferase, gene glyA (Mfl106), UniProt Q6F211, EC 2.1.2.1
  (6R)-5,10-methylene-5,6,7,8-tetrahydrofolate + glycine + H2O = (6S)-5,6,7,8-tetrahydrofolate + L-serine [RHEA:15481]
  Cofactors: pyridoxal 5'-phosphate
  Location: Cytoplasm
  Function: Catalyzes the reversible interconversion of serine and glycine with tetrahydrofolate (THF) serving as the one-carbon carrier. This reaction serves as the major source of one-carbon groups required for the biosynthesis of purines, thymidylate, methionine, and other important biomolecules. Also exhibits THF-independent aldolase activity toward beta-hydroxyamino acids, producing glycine and aldehydes, via a retro-aldol mechanism.
  Evidence for the pathway: by sequence model
